Organism: Homo sapiens

Ligands in cell-cell communication lists:
SHANK1 (SH3 and multiple ankyrin repeat domains protein 1): listed by Ramilowski 2015, iTALK; literature supported

Receptor: BAI2